acetyltransferase EpsM
KEGG ortholog K19429
Symbol: epsM
EC: 2.3.1.-

Functional classification
- KEGG Orthology (KO) > Not Included in Pathway or Brite > Unclassified: metabolism > Enzymes with EC numbers

Genes in model organisms
- Bacillus subtilis subsp. subtilis 168: epsM

Cross-references
- COG: COG0110
